2-(acetoxyamino)-1-methyl-6-phenylimidazo(4,5-b)pyridine
Rattus, Comparative Toxicogenomics Database, MeSH C096092

Interactions in context:
- MGST1 protein affects the metabolism of and results in decreased activity of 2-(acetoxyamino)-1-methyl-6-phenylimidazo(4,5-b)pyridine (PMID 8069858)
